iAPECO1_1312: Transport; Inner Membrane
Organism: Escherichia coli APEC O1
7 reactions and 1 gene.

- Cyanate [periplasm] + H+ [periplasm] -> Cyanate [cytosol] + H+ [cytosol]. Cyanate transport via proton symport (periplasm), no gene assigned.
- H+ [periplasm] + S-Methyl-L-methionine [periplasm] -> H+ [cytosol] + S-Methyl-L-methionine [cytosol]. S-methylmethionine permease (periplasm), no gene assigned.
- 2(alpha-D-Mannosyl)-D-glycerate [periplasm] + Phosphoenolpyruvate [cytosol] -> 2(alpha-D-Mannosyl-6-phosphate)-D-glycerate [cytosol] + Pyruvate [cytosol]. 2-O-alpha-mannosyl-D-glycerate transport via PEP:Pyr PTS (periplasm), no gene assigned.
- 3-hydroxycinnamic acid [periplasm] + H+ [periplasm] <-> 3-hydroxycinnamic acid [cytosol] + H+ [cytosol]. 3-hydroxycinnamic acid transport via proton symport, reversible (periplasm), no gene assigned.
- H+ [periplasm] + Psicoselysine [periplasm] -> H+ [cytosol] + Psicoselysine [cytosol]. Psicoselysine transport via proton symport (periplasm), no gene assigned.
- 3-(3-hydroxy-phenyl)propionate [periplasm] + H+ [periplasm] <-> 3-(3-hydroxy-phenyl)propionate [cytosol] + H+ [cytosol]. 3-(3-hydroxyphenyl)propionate transport via proton symport, reversible (periplasm), no gene assigned.
- H+ [cytosol] + Indole [cytosol] -> H+ [periplasm] + Indole [periplasm]. Indole transport via proton symport, irreversible (periplasm), encoded by APECO1_RS02350.